Olsalazine
KEGG compound C07323

Properties
  Formula: C14H10N2O6
  Exact mass: 302.0539
  Mol weight: 302.24

Comment
  Same as: D08295

Cross-references
  CAS: 15722-48-2
  PubChem: 9531
  ChEBI: 7770
  PDB-CCD: JBC[PDBj]
  J-GLOBAL: J227.692E
